Drug: Suritozole (USAN/INN)
KEGG drug D05980

Properties:
- Formula: C10H10FN3S
- Exact mass: 223.0579
- Mol weight: 223.27

Efficacy:
- Antidepressant

Pathways of the targets:
- Neuroactive ligand-receptor interaction (hsa04080)
- Serotonergic synapse (hsa04726)
- GABAergic synapse (hsa04727)

Classification:
- Target-based classification of drugs > Ion channels > Ligand-gated ion channels > GABA (ionotropic) > GABR

Cross-references:
- CAS: 110623-33-1
- PubChem: 47207638
- LigandBox: D05980
- NIKKAJI: J509.240J
